Pathway: malonyl-CoA biosynthesis
Organism: Populus trichocarpa (Western balsam poplar) (Populus balsamifera subsp. trichocarpa)

Class: Lipid metabolism

Sub-pathway: malonyl-CoA from acetyl-CoA
Step 1 of 1: Biotin carboxylase 1, chloroplastic, gene POPTRDRAFT_831870, UniProt B9HBA8, EC 6.3.4.14
  N(6)-biotinyl-L-lysyl-[protein] + hydrogencarbonate + ATP = N(6)-carboxybiotinyl-L-lysyl-[protein] + ADP + phosphate + H(+) [RHEA:13501]
  Cofactors: Mg(2+), Mn(2+)
  Location: Plastid, chloroplast
  Function: This protein is a component of the acetyl coenzyme A carboxylase complex; first, biotin carboxylase catalyzes the carboxylation of the carrier protein and then the transcarboxylase transfers the carboxyl group to form malonyl-CoA.
Step 1 of 1: Biotin carboxylase 2, chloroplastic, gene POPTR_0018s14250g, UniProt B9N843, EC 6.3.4.14
  N(6)-biotinyl-L-lysyl-[protein] + hydrogencarbonate + ATP = N(6)-carboxybiotinyl-L-lysyl-[protein] + ADP + phosphate + H(+) [RHEA:13501]
  Cofactors: Mg(2+), Mn(2+)
  Location: Plastid, chloroplast
Step 1 of 1: Acetyl-coenzyme A carboxylase carboxyl transferase subunit beta, chloroplastic, gene accD (Poptr_cp032), UniProt A4GYS0, EC 2.1.3.15
  N(6)-carboxybiotinyl-L-lysyl-[protein] + acetyl-CoA = N(6)-biotinyl-L-lysyl-[protein] + malonyl-CoA [RHEA:54728]
  Cofactors: Zn(2+)
  Location: Plastid, chloroplast stroma
  Evidence for the pathway: by sequence model
